Pathway: thiamine diphosphate biosynthesis
Organism: Methanoculleus marisnigri (strain ATCC 35101 / DSM 1498 / JR1)

Class: Cofactor biosynthesis

Member: Thiamine thiazole synthase, gene thi4 (Memar_2251), UniProt A3CXS4, EC 2.4.2.59
  hydrogen sulfide + glycine + NAD(+) = ADP-5-ethyl-4-methylthiazole-2-carboxylate + nicotinamide + 3 H2O + H(+) [RHEA:55704]
  Cofactors: Fe(2+)
  Function: Involved in the biosynthesis of the thiazole moiety of thiamine. Catalyzes the conversion of NAD and glycine to adenosine diphosphate 5-(2-hydroxyethyl)-4-methylthiazole-2-carboxylate (ADT), an adenylated thiazole intermediate, using free sulfide as a source of sulfur.
  Evidence for the pathway: by sequence model
Member: Phosphomethylpyrimidine synthase, gene thiC (Memar_1558), UniProt A3CVT7, EC 4.1.99.17
  5-amino-1-(5-phospho-beta-D-ribosyl)imidazole + S-adenosyl-L-methionine = 4-amino-2-methyl-5-(phosphooxymethyl)pyrimidine + CO + 5'-deoxyadenosine + formate + L-methionine + 3 H(+) [RHEA:24840]
  Cofactors: [4Fe-4S] cluster
  Function: Catalyzes the synthesis of the hydroxymethylpyrimidine phosphate (HMP-P) moiety of thiamine from aminoimidazole ribotide (AIR) in a radical S-adenosyl-L-methionine (SAM)-dependent reaction.
  Evidence for the pathway: by sequence model

Sub-pathway: 4-methyl-5-(2-phosphoethyl)-thiazole from 5-(2-hydroxyethyl)-4-methylthiazole
Step 1 of 1: Hydroxyethylthiazole kinase, gene thiM (Memar_0262), UniProt A3CS46, EC 2.7.1.50
  5-(2-hydroxyethyl)-4-methylthiazole + ATP = 4-methyl-5-(2-phosphooxyethyl)-thiazole + ADP + H(+) [RHEA:24212]
  Cofactors: Mg(2+)
  Evidence for the pathway: by sequence model

Sub-pathway: thiamine phosphate from 4-amino-2-methyl-5-diphosphomethylpyrimidine and 4-methyl-5-(2-phosphoethyl)-thiazole
Step 1 of 1: Thiamine-phosphate synthase, gene thiE (Memar_0261), UniProt A3CS45, EC 2.5.1.3
  2-[(2R,5Z)-2-carboxy-4-methylthiazol-5(2H)-ylidene]ethyl phosphate + 4-amino-2-methyl-5-(diphosphooxymethyl)pyrimidine + 2 H(+) = thiamine phosphate + CO2 + diphosphate [RHEA:47844]
  2-(2-carboxy-4-methylthiazol-5-yl)ethyl phosphate + 4-amino-2-methyl-5-(diphosphooxymethyl)pyrimidine + 2 H(+) = thiamine phosphate + CO2 + diphosphate [RHEA:47848]
  4-methyl-5-(2-phosphooxyethyl)-thiazole + 4-amino-2-methyl-5-(diphosphooxymethyl)pyrimidine + H(+) = thiamine phosphate + diphosphate [RHEA:22328]
  Cofactors: Mg(2+)
  Evidence for the pathway: by sequence model
